Caption: The adhesive protein synthesis pathway in a typical marine invertebrate, the mussel, and the molecular tools used to characterize protein‐based adhesives. The genes encoding adhesive proteins are transcribed into mRNAs, which are then translated into protein precursors. These, in turn, can be post‐translationally modified to give mature adhesive proteins. Nucleic acids (DNA and mRNA) can be extracted from the adhesive organ(s) (here, the mussel's foot). Both can be submitted to next‐generation sequencing to obtain, respectively, the genome of the animal or the transcriptome of the adhesive organ(s). Proteins, on the other hand, can be extracted from the secreted material (here, the byssus) or the adhesive organ(s) and submitted to peptide sequencing by tandem mass spectrometry (MS/MS). The obtained peptide sequences can be used for a basic local alignment search tool (BLAST) search in the genome or transcriptome, allowing the recovery of the full‐length sequence (if available) of the cDNA coding for the investigated protein
Paper: Recombinant Proteins: A Molecular Tool to Understand Marine Adhesion and to Advance Biomaterials. Alessandra Whaite, et al. Adv Healthc Mater. 2025 Oct 02;15(3). PMC12817120, F1
Pathway figure: Adhesive protein synthesis pathway in a typical marine invertebrate, the mussel, and the molecular tools used to characterize protein‐based adhesives
